Relations of Homo sapiens SLC10A3 in Comparative Toxicogenomics Database, through Pathway Commons
Gene-to-gene relations here were derived automatically, often by joining two papers through a shared chemical. They need not mean that one gene acts on the other.

SLC10A3 is affected by 17beta-estradiol [PMID 31614463]; CGP 52608 [PMID 28238834]; Resveratrol [PMID 23557933]; aflatoxin B1 [PMID 20106945]; aristolochic acid A [PMID 33212167]; benzo[a]pyrene [PMID 27901495, 32234424]; diazinon [PMID 22964155]; doxorubicin [PMID 29803840]; menadione [PMID 20044591]; paracetamol [PMID 29067470]; potassium chromate [PMID 22714537]; sunitinib [PMID 31533062]; triclosan [PMID 30510588]; urethane [PMID 28818685]; valproic acid [PMID 17292431, 25979313]; zidovudine [PMID 24292225].
SLC10A3 is in a complex with RORA.